LILRB5
Organism: Homo sapiens
Identifier: O75023
Protein name: Leukocyte immunoglobulin-like receptor subfamily B member 5

Regulation collected from pathway and interaction resources:
LDLR (Low-density lipoprotein receptor) acts on LILRB5 [Cellinker; PMID 32589946]
MOG (Myelin-oligodendrocyte glycoprotein) acts on LILRB5 [Cellinker, Wojtowicz2020; PMID 32822567]
MPZ (Myelin protein P0) acts on LILRB5 [Cellinker, Wojtowicz2020; PMID 32822567]
PILRA (Paired immunoglobulin-like type 2 receptor alpha) acts on LILRB5 [Cellinker, Wojtowicz2020; PMID 32822567]
TNFRSF12A (Tumor necrosis factor receptor superfamily member 12A) acts on LILRB5 [Cellinker, Wojtowicz2020; PMID 32822567]
TYRO3 (Tyrosine-protein kinase receptor TYRO3) acts on LILRB5 [Cellinker, Wojtowicz2020; PMID 32822567]

Intercellular roles and location: adhesion, cell adhesion, cell surface, extracellular, intracellular, plasma membrane, plasma membrane transmembrane, receptor, transmembrane, transmembrane predicted